Unveiling the metabolic potential of two soil-derived microbial consortia selected on wheat straw
Unveiling the metabolic potential of two soil-derived microbial consortia selected on wheat straw. Diego Javier Jiménez, et al. Sci Rep. 2015;5:13845. PMC4561380, F6

GH2 hydrolizes β-glycosidic bonds between galactose and its organic functional group; GH95 and GH29 are enzymes that hydrolyze Fuc-alpha1-2Gal linkages attached to the non-reducing ends of oligosaccharides; GH43 can act directly on xylan and release D-xylose and L-arabinose as main products. At the top: two different lignocellulose structures and microorganisms involved in their deconstruction (flask pictures were taken by the authors). Abbreviations: Acinetobacter (Ac), Klebsiella/Kluyvera (Kl), Flavobacterium (Fl), Pseudomonas (Ps) and Sphingobacterium (Sp). Right, partial metabolic reconstruction based on a theoretical (hemi)cellulose degradation pathway and uptake of sugars (intra - and extracellularly), in Bacteroidetes, using the contig_1110 genetic information. Abbreviations: Two-component system proteins (TCSP), ABC transporters (ABCT), TonB-dependent receptors (TBR), transketolases (TKT), xylose isomerase (XI) and xylulose kinase (XKN) and pentose phosphate pathway (PPP). Plus sign represent the regulation of the GH by the TCSP.

Candidate Homo sapiens genes, from OCR of the figure and alias matching: AA2, GH2, TKT
